Biotin biosynthesis in Methanococcus vannielii (strain ATCC 35089 / DSM 1224 / JCM 13029 / OCM 148 / SB)

Class: Cofactor biosynthesis

Member: Putative 8-amino-7-oxononanoate synthase, gene bioF (Mevan_0886), UniProt A6UQL9, EC 2.3.1.47
  6-carboxyhexanoyl-[ACP] + L-alanine + H(+) = (8S)-8-amino-7-oxononanoate + holo-[ACP] + CO2 [RHEA:42288]
  Cofactors: pyridoxal 5'-phosphate
  Function: Catalyzes the decarboxylative condensation of pimeloyl-[acyl-carrier protein] and L-alanine to produce 8-amino-7-oxononanoate (AON), [acyl-carrier protein], and carbon dioxide.

Sub-pathway: biotin from 7,8-diaminononanoate
Step 1 of 2: ATP-dependent dethiobiotin synthetase BioD, gene bioD (Mevan_0885), UniProt A6UQL8, EC 6.3.3.3
  (7R,8S)-7,8-diammoniononanoate + CO2 + ATP = (4R,5S)-dethiobiotin + ADP + phosphate + 3 H(+) [RHEA:15805]
  Cofactors: Mg(2+)
  Location: Cytoplasm
  Evidence for the pathway: by sequence model
Step 2 of 2: Biotin synthase, gene bioB (Mevan_0552), UniProt A6UPN7, EC 2.8.1.6
  (4R,5S)-dethiobiotin + (sulfur carrier)-SH + 2 reduced [2Fe-2S]-[ferredoxin] + 2 S-adenosyl-L-methionine = (sulfur carrier)-H + biotin + 2 5'-deoxyadenosine + 2 L-methionine + 2 oxidized [2Fe-2S]-[ferredoxin] [RHEA:22060]
  Cofactors: [4Fe-4S] cluster, [2Fe-2S] cluster
  Evidence for the pathway: by sequence model
